Reaction: N-Acetyl-D-galactosaminyl-(N-acetylneuraminyl)-D-galactosyl-D-glucosylceramide (MNXM1103863) + H2O (WATER) = N-acetyl-D-galactosamine (MNXM1105933) + GM3 (MNXM1371879)
Not balanced or not checked.
Compounds:
- N-Acetyl-D-galactosaminyl-(N-acetylneuraminyl)-D-galactosyl-D-glucosylceramide (MNXM1103863; keggC:C04884), C50H86N3O26*, charge 0, SMILES [*]C(=O)N[C@@H](CO[C@@H]1O[C@H](CO)[C@@H](O[C@@H]2O[C@H](CO)[C@H](O[C@@H]3O[C@H](CO)[C@H](O)[C@H](O)[C@H]3NC(C)=O)[C@H](O[C@]3(C(=O)O)C[C@H](O)[C@@H](NC(C)=O)[C@H]([C@H](O)[C@H](O)CO)O3)[C@H]2O)[C@H](O)[C@H]1O)[C@H](O)/C=C/CCCCCCCCCCCCC
- H2O (WATER; mnx:WATER), H2O, charge 0, SMILES [H]O[H]
- N-acetyl-D-galactosamine (MNXM1105933; chebi:28037), C8H15NO6, charge 0, SMILES CC(=O)N[C@H]1C(O)O[C@H](CO)[C@H](O)[C@@H]1O
- GM3 (MNXM1371879; keggC:C04730), C42H73N2O21*, charge 0, SMILES [*]C(=O)N[C@@H](CO[C@@H]1O[C@H](CO)[C@@H](O[C@@H]2O[C@H](CO)[C@H](O)[C@H](O[C@]3(C(=O)O)C[C@H](O)[C@@H](NC(C)=O)[C@H]([C@H](O)[C@H](O)CO)O3)[C@H]2O)[C@H](O)[C@H]1O)[C@H](O)/C=C/CCCCCCCCCCCCC

The same reaction in each source database:
- KEGG: N-Acetyl-D-galactosaminyl-(N-acetylneuraminyl)-D-galactosyl-D-glucosylceramide + H2O <=> GM3 + N-Acetyl-D-galactosamine

Names: N-acetyl-D-galactosaminyl-(N-acetylneuraminyl)-D-galactosyl-D-glucosylceramide N-acetylhexosaminohydrolase; beta-N-acetylhexosaminidase
EC numbers: 3.2.1.52 (beta-N-acetylhexosaminidase)
Source identifiers: KEGG R04586
MetaNetX MNXR148821
